EC 2.4.1.20: cellobiose phosphorylase (BRENDA) (part 2 of 3)
Reaction: cellobiose + phosphate = alpha-D-glucose 1-phosphate + D-glucose

Ki:
- 0.045 mM for Nojirimycin; Cellulomonas gilvus [Mieyal 1972]
- 1.2 mM for D-glucose (product inhibition); Acetivibrio thermocellus [Alexander 1968]
- 13 mM for 4-thio-cellobiose (in presence of saturating concentrations of phosphate); Cellulomonas uda [Nidetzky 2000]
- 14.8 mM for cellobiose; Cellulomonas uda [Nidetzky 2000]
- 2.2 mM for D-glucose; Cellulomonas uda [Nidetzky 2000]
- 202 mM for D-glucose (pH 6.6, 30°C, substrate inhibition, native enzyme); Cellulomonas uda [Nidetzky 2004]
- 255 mM for D-glucose (pH 6.6, 30°C, substrate inhibition, recombinant His6-tagged enzyme); Cellulomonas uda [Nidetzky 2004]
- 3.2 mM for D-glucose 1-phosphate; Cellulomonas uda [Nidetzky 2000]
- 4.4 mM for 4-deoxy-D-glucose; Cellulomonas uda [Nidetzky 2000]
- 6.8 mM for D-cellobiose; Cellulomonas gilvus [Kitaoka 1992b]

KM:
- simulation of molecular dynamics of the enzyme, the 1S3 pre-transition state conformer is highly stable compared with other conformers, and a conformational change from 4C1 to 1,4B occurs; Cellulomonas gilvus [Fushinobu 2008]
- 0.06 mM for cellopentaose (at pH 7.5 and 75°C); Thermosipho africanus [Wu 2017]
- 0.062 mM for cellotetraose (at pH 7.5 and 75°C); Thermosipho africanus [Wu 2017]
- 0.094 mM for cellotriose (at pH 7.5 and 75°C); Thermosipho africanus [Wu 2017]
- 0.12 mM for cellobiose (at pH 7.5 and 75°C); Thermosipho africanus [Wu 2017]
- 0.15 mM for phosphate; Thermotoga maritima [Rajashekhara 2002]
- 0.29 mM for cellobiose; Thermotoga maritima [Rajashekhara 2002]
- 0.49 mM for cellobiose (at pH 6.0 and 30°C); Saccharophagus degradans [Chomvong 2014]
- 0.61 mM for phosphate; Cellulomonas gilvus [Kitaoka 1992b]
- 0.65 mM for cellobiose (at pH 6.0 and 30°C); Saccharophagus degradans [Ha 2013]
- 0.69 mM for D-glucose; Thermotoga maritima [Rajashekhara 2002]
- 0.77 mM for phosphate; Cellulomonas gilvus [Sasaki 1983, Sasaki 1988]
- 0.82 mM for phosphate (pH 6.6, 30°C, recombinant His6-tagged enzyme); Cellulomonas uda [Nidetzky 2004]
- 0.97 mM for D-glucose; Acetivibrio thermocellus [Kim 2002]
- 1.2 mM for phosphate; Cellulomonas uda [Nidetzky 2000]
- 1.2 mM for phosphate (pH 6.6, 30°C, native enzyme); Cellulomonas uda [Nidetzky 2004]
- 1.25 mM for cellobiose; Cellulomonas gilvus [Sasaki 1983, Sasaki 1988]
- 1.42 mM for cellobiose; Thermotoga neapolitana [Yernool 2000]
- 1.46 mM for alpha-D-glucose 1-phosphate (wild type enzyme, at pH 6.0 and 37°C); Ruminococcus albus [Hamura 2013]
- 1.46 mM for D-glucose (pH 6.0, 37°C); Ruminococcus albus [Hamura 2012]
- 1.57 mM for alpha-D-glucose 1-phosphate (at pH 7.5 and 75°C); Thermosipho africanus [Wu 2017]
- 1.68 mM for cellobiose (wild type enzyme, at pH 6.0 and 37°C); Ruminococcus albus [Hamura 2013]
- 10 mM for D-glucosamine; Acetivibrio thermocellus [Tanaka 1995]
- 10.2 mM for 6-deoxy-D-glucose; Cellulomonas uda [Nidetzky 2000]
- 10.3 mM for cellobiose (mutant A423S, pH 7.2, 40°C); Acetivibrio thermocellus [Ye 2012]
- 10.8 mM for cellobiose (mutant N156D/N163D/T508I/E649G/N667A, pH 6.6, 37°C); Cellulomonas uda [De Groeve 2010]
- 10.8 mM for D-gentobiose (pH 6.0, 37°C); Ruminococcus albus [Hamura 2012]
- 10.8 mM for D-glucoseamine; Cellulomonas uda [Nidetzky 2000]
- 1009 mM for methyl alpha-D-glucoside (mutant N156D/N163D/T508I/E649G/N667A, pH 6.6, 37°C); Cellulomonas uda [De Groeve 2010]
- 11 mM for cellobiose (mutant A781 K, pH 7.2, 40°C); Acetivibrio thermocellus [Ye 2012]
- 11.3 mM for alpha-D-glucose 1-phosphate (mutant enzyme C485A, at pH 6.0 and 37°C); Ruminococcus albus [Hamura 2013]
- 11.8 mM for D-mannose (mutant enzyme C485A, at pH 6.0 and 37°C); Ruminococcus albus [Hamura 2013]
- 115 mM for D-mannose; Cellulomonas gilvus [Kitaoka 1992a]
- 13 mM for D-glucosamine; Cellulomonas gilvus [Kitaoka 1992a]
- 13.3 mM for D-glucosamine (pH 6.0, 37°C); Ruminococcus albus [Hamura 2012]
- 13.3 mM for D-glucosamine (wild type enzyme, at pH 6.0 and 37°C); Ruminococcus albus [Hamura 2013]
- 131 mM for D-mannose; Acetivibrio thermocellus [Kim 2002]
- 138 mM for ethyl beta-D-glucoside (mutant N156D/N163D/T508I/E649G/N667A, pH 6.6, 37°C); Cellulomonas uda [De Groeve 2010]
- 14 mM for D-xylose; Thermotoga maritima [Rajashekhara 2002]
- 14.3 mM for D-glucose (at pH 7.5 and 75°C); Thermosipho africanus [Wu 2017]
- 14.7 mM for cellobiose (mutant R48R/Q130H/K131Y/K142R/S411G/A423S/V526A/A781K, pH 7.2, 40°C); Acetivibrio thermocellus [Ye 2012]
- 15.7 mM for alpha-D-glucose 1-phosphate (mutant enzyme Y648V, at pH 6.0 and 37°C); Ruminococcus albus [Hamura 2013]
- 15.9 mM for cellobiose (mutant Q130H/K131Y/S411G/A423S/A781K, pH 7.2, 40°C); Acetivibrio thermocellus [Ye 2012]
- 15.9 mM for D-xylose; Cellulomonas uda [Nidetzky 2000]
- 155 mM for ethyl beta-D-glucoside (mutant T508I/E649C/N667A, pH 6.6, 37°C); Cellulomonas uda [De Groeve 2010]
- 16.5 mM for cellobiose (wild-type, pH 7.2, 40°C); Acetivibrio thermocellus [Ye 2012]
- 16.6 mM for cellobiose (mutant enzyme C485A, at pH 6.0 and 37°C); Ruminococcus albus [Hamura 2013]
- 160 mM for L-fucose; Acetivibrio thermocellus [Alexander 1968]
- 164 mM for 2-deoxy-D-glucose (mutant enzyme Y648V, at pH 6.0 and 37°C); Ruminococcus albus [Hamura 2013]
- 168 mM for 2-deoxy-D-glucose; Cellulomonas gilvus [Kitaoka 1992a]
- 17.2 mM for 2-deoxy-2-fluoro-D-glucose; Cellulomonas uda [Nidetzky 2000]
- 17.2 mM for D-glucose (mutant N156D/N163D/T508I/E649G/N667A, pH 6.6, 37°C); Cellulomonas uda [De Groeve 2010]
- 17.4 mM for N-acetyl-D-glucosamine (mutant enzyme Y648V, at pH 6.0 and 37°C); Ruminococcus albus [Hamura 2013]
- 170 mM for D-mannose; Acetivibrio thermocellus [Tanaka 1995]
- 2.1 mM for D-glucose; Cellulomonas gilvus [Kitaoka 1992a]
- 2.15 mM for alpha-D-glucose 1-phosphate; Cellulomonas uda [Nidetzky 2000]
- 2.15 mM for alpha-D-glucose 1-phosphate (pH 6.6, 30°C, native enzyme); Cellulomonas uda [Nidetzky 2004]
- 2.26 mM for D-glucose; Cellulomonas uda [Nidetzky 2000]
- 2.26 mM for D-glucose (pH 6.6, 30°C, native enzyme); Cellulomonas uda [Nidetzky 2004]
- 2.6 mM for D-cellobiose; Cellulomonas gilvus [Kitaoka 1992b]
- 2.7 mM for cellobiose (pH 6.6, 37°C, recombinant mutant T508I/N667A); Cellulomonas uda [De Groeve 2009]
- 2.9 mM for cellobiose (pH 6.6, 30°C, recombinant His6-tagged enzyme); Cellulomonas uda [Nidetzky 2004]
- 2.9 mM for cellobiose (pH 6.6, 37°C, recombinant mutant T508A/N667T); Cellulomonas uda [De Groeve 2009]
- 2.9 mM for cellobiose (pH 6.6, 37°C, recombinant wild-type enzyme); Cellulomonas uda [De Groeve 2009]
- 2.9 mM for phosphate; Acetivibrio thermocellus [Alexander 1968]
- 200 mM for D-mannose (mutant enzyme Y648V, at pH 6.0 and 37°C); Ruminococcus albus [Hamura 2013]
- 21.4 mM for D-xylose; Acetivibrio thermocellus [Kim 2002]
- 228 mM for lactose (pH 6.6, 37°C, recombinant wild-type enzyme); Cellulomonas uda [De Groeve 2009]
- 23.5 mM for D-mannose (pH 6.0, 37°C); Ruminococcus albus [Hamura 2012]
- 23.5 mM for D-mannose (wild type enzyme, at pH 6.0 and 37°C); Ruminococcus albus [Hamura 2013]
- 230 mM for lactose (pH 6.6, 37°C, recombinant mutant T508I/N667A); Cellulomonas uda [De Groeve 2009]
- 24 mM for 6-deoxy-D-glucose; Cellulomonas gilvus [Kitaoka 1992a]
- 24.3 mM for 2-deoxy-D-glucose; Cellulomonas uda [Nidetzky 2000]
- 240 mM for D-arabinose; Acetivibrio thermocellus [Alexander 1968]
- 25.5 mM for D-xylose (pH 6.0, 37°C); Ruminococcus albus [Hamura 2012]
- 25.7 mM for D-xylose (at pH 7.5 and 75°C); Thermosipho africanus [Wu 2017]
- 250 mM for 2-deoxy-D-glucose; Acetivibrio thermocellus [Tanaka 1995]
- 254 mM for lactose (pH 6.6, 37°C, recombinant mutant T508A/N667T); Cellulomonas uda [De Groeve 2009]
- 27.3 mM for D-mannose; Cellulomonas uda [Nidetzky 2000]
- 28.9 mM for D-glucose (mutant T508I/E649C/N667A, pH 6.6, 37°C); Cellulomonas uda [De Groeve 2010]
- 3.28 mM for alpha-D-glucose 1-phosphate (pH 6.6, 30°C, recombinant His6-tagged enzyme); Cellulomonas uda [Nidetzky 2004]
- 3.3 mM for cellobiose (pH 6.6, 37°C, recombinant mutant A397V/T508A/A512T/D557N/N667T/G681S); Cellulomonas uda [De Groeve 2009]
- 3.79 mM for D-glucose (pH 6.6, 30°C, recombinant His6-tagged enzyme); Cellulomonas uda [Nidetzky 2004]
- 30.7 mM for alpha-D-glucose 1-phosphate (mutant enzyme Y648F, at pH 6.0 and 37°C); Ruminococcus albus [Hamura 2013]
- 31.2 mM for phenyl beta-D-glucoside (mutant N156D/N163D/T508I/E649G/N667A, pH 6.6, 37°C); Cellulomonas uda [De Groeve 2010]
- 31.4 mM for cellobiose (mutant enzyme Y648F, at pH 6.0 and 37°C); Ruminococcus albus [Hamura 2013]
- 33.7 mM for butyl beta-D-glucoside (mutant N156D/N163D/T508I/E649G/N667A, pH 6.6, 37°C); Cellulomonas uda [De Groeve 2010]
- 330 mM for lactose (pH 6.6, 37°C, recombinant mutant A397V/T508A/A512T/D557N/N667T/G681S); Cellulomonas uda [De Groeve 2009]
- 35 mM for D-xylose; Acetivibrio thermocellus [Alexander 1968]
- 4.1 mM for 6-deoxy-D-glucose; Thermotoga maritima [Rajashekhara 2002]
- 4.3 mM for cellobiose; Cellulomonas uda [Nidetzky 2000]
- 4.3 mM for cellobiose (pH 6.6, 30°C, native enzyme); Cellulomonas uda [Nidetzky 2004]
- 40 mM for D-xylose; Acetivibrio thermocellus [Tanaka 1995]
- 47 mM for 2-deoxy-D-glucose; Thermotoga maritima [Rajashekhara 2002]
- 5.7 mM for D-glucosamine; Thermotoga maritima [Rajashekhara 2002]
- 5.9 mM for D-glucosamine; Acetivibrio thermocellus [Kim 2002]
- 56.6 mM for methyl beta-D-glucoside (mutant T508I/E649C/N667A, pH 6.6, 37°C); Cellulomonas uda [De Groeve 2010]
- 56.9 mM for 2-deoxy-D-glucose; Acetivibrio thermocellus [Kim 2002]
- 58.1 mM for D-glucosamine (mutant enzyme C485A, at pH 6.0 and 37°C); Ruminococcus albus [Hamura 2013]
- 6.1 mM for 6-deoxy-D-glucose; Acetivibrio thermocellus [Kim 2002]
- 6.2 mM for cellobiose; Thermoclostridium stercorarium [Reichenbecher 1997]
- 6.9 mM for cellobiose (mutant S411G, pH 7.2, 40°C); Acetivibrio thermocellus [Ye 2012]
- 60.2 mM for 2-deoxy-D-glucose (pH 6.0, 37°C); Ruminococcus albus [Hamura 2012]
- 60.2 mM for 2-deoxy-D-glucose (wild type enzyme, at pH 6.0 and 37°C); Ruminococcus albus [Hamura 2013]
- 62.6 mM for D-mannose (mutant enzyme Y648F, at pH 6.0 and 37°C); Ruminococcus albus [Hamura 2013]
- 67 mM for D-mannose; Thermotoga maritima [Rajashekhara 2002]
- 7.3 mM for cellobiose; Acetivibrio thermocellus [Alexander 1968]
- 7.4 mM for 6-deoxy-6-fluoro-D-glucose; Cellulomonas uda [Nidetzky 2000]
- 71 mM for isomaltose (enzyme assay at 37°C in 50 mM Tris/HCl (pH 7.0)); Cellulomonas gilvus [Hidaka 2006]
- 73 mM for 2-deoxy-D-glucose; Acetivibrio thermocellus [Alexander 1968]
- 79.8 mM for methyl beta-D-glucoside (mutant N156D/N163D/T508I/E649G/N667A, pH 6.6, 37°C); Cellulomonas uda [De Groeve 2010]
- 8 mM for alpha-D-glucose 1-phosphate; Acetivibrio thermocellus [Tanaka 1995]
- 8-9 mM for 1,5-anhydroglucitol (enzyme assay at 37°C in 50 mM Tris/HCl (pH 7.0)); Cellulomonas gilvus [Hidaka 2006]
- 83 mM for gentiobiose (enzyme assay at 37°C in 50 mM Tris/HCl (pH 7.0)); Cellulomonas gilvus [Hidaka 2006]
- 83.1 mM for 2-deoxy-D-glucose (mutant enzyme Y648F, at pH 6.0 and 37°C); Ruminococcus albus [Hamura 2013]
- 84 mM for D-xylose; Cellulomonas gilvus [Kitaoka 1992a]
- 85 mM for D-mannose; Acetivibrio thermocellus [Alexander 1968]
- 9.2 mM for 6-deoxy-D-glucose; Acetivibrio thermocellus [Alexander 1968]
- 9.5 mM for 1,5-anhydro-D-glucitol (pH 6.0, 37°C); Ruminococcus albus [Hamura 2012]
- 9.5 mM for D-glucosamine; Acetivibrio thermocellus [Alexander 1968]
- 9.8 mM for 6-deoxy-D-glucose (pH 6.0, 37°C); Ruminococcus albus [Hamura 2012]
- 93 mM for melibiose (enzyme assay at 37°C in 50 mM Tris/HCl (pH 7.0)); Cellulomonas gilvus [Hidaka 2006]

kcat:
- 0.109 s-1 for lactose (pH 6.6, 37°C, recombinant wild-type enzyme); Cellulomonas uda [De Groeve 2009]
- 0.23 s-1 for cellobiose (at pH 7.5 and 75°C); Thermosipho africanus [Wu 2017]
- 0.28 s-1 for cellotriose (at pH 7.5 and 75°C); Thermosipho africanus [Wu 2017]
- 0.34 s-1 for cellopentaose (at pH 7.5 and 75°C); Thermosipho africanus [Wu 2017]
- 0.35 s-1 for lactose (pH 6.6, 37°C, recombinant mutant T508I/N667A); Cellulomonas uda [De Groeve 2009]
- 0.49 s-1 for cellotetraose (at pH 7.5 and 75°C); Thermosipho africanus [Wu 2017]
- 0.53 s-1 for lactose (pH 6.6, 37°C, recombinant mutant T508A/N667T); Cellulomonas uda [De Groeve 2009]
- 0.626 s-1 for D-mannose (mutant enzyme C485A, at pH 6.0 and 37°C); Ruminococcus albus [Hamura 2013]
- 1.1 s-1 for cellobiose; Thermoclostridium stercorarium [Reichenbecher 1997]
- 1.11 s-1 for lactose (pH 6.6, 37°C, recombinant mutant A397V/T508A/A512T/D557N/N667T/G681S); Cellulomonas uda [De Groeve 2009]
- 1.3 s-1 for alpha-D-glucose 1-phosphate (mutant enzyme Y648V, at pH 6.0 and 37°C); Ruminococcus albus [Hamura 2013]
- 1.3 s-1 for cellobiose (mutant S411G, pH 7.2, 40°C); Acetivibrio thermocellus [Ye 2012]
- 1.37 s-1 for D-xylose (at pH 7.5 and 75°C); Thermosipho africanus [Wu 2017]
- 1.5 s-1 for cellobiose (mutant R48R/Q130H/K131Y/K142R/S411G/A423S/V526A/A781K, pH 7.2, 40°C); Acetivibrio thermocellus [Ye 2012]
- 1.9 s-1 for isomaltose (enzyme assay at 37°C in 50 mM Tris/HCl (pH 7.0)); Cellulomonas gilvus [Hidaka 2006]
- 11.6 s-1 for 2-deoxy-D-glucose; Cellulomonas uda [Nidetzky 2000]
- 119 s-1 for 2-deoxy-D-glucose (mutant enzyme Y648F, at pH 6.0 and 37°C); Ruminococcus albus [Hamura 2013]
- 12.2 s-1 for D-glucose; Acetivibrio thermocellus [Kim 2002]
- 124 s-1 for 6-deoxy-D-glucose (pH 6.0, 37°C); Ruminococcus albus [Hamura 2012]
- 13.2 s-1 for cellobiose (pH 6.6, 37°C, recombinant wild-type enzyme); Cellulomonas uda [De Groeve 2009]
- 15.4 s-1 for phosphate (pH 6.6, 30°C, native enzyme); Cellulomonas uda [Nidetzky 2004]
- 15.4 s-1 for phosphate (pH 6.6, 30°C, recombinant His6-tagged enzyme); Cellulomonas uda [Nidetzky 2004]
- 16 s-1 for 2-deoxy-D-glucose; Thermotoga maritima [Rajashekhara 2002]
- 16.5 s-1 for D-xylose (pH 6.0, 37°C); Ruminococcus albus [Hamura 2012]
- 17 s-1 for 6-deoxy-D-glucose; Thermotoga maritima [Rajashekhara 2002]
- 18.3 s-1 for 2-deoxy-D-glucose; Acetivibrio thermocellus [Kim 2002]
- 2.01 s-1 for cellobiose (pH 6.6, 37°C, recombinant mutant T508I/N667A); Cellulomonas uda [De Groeve 2009]
- 2.1 s-1 for cellobiose (mutant Q130H/K131Y/S411G/A423S/A781K, pH 7.2, 40°C); Acetivibrio thermocellus [Ye 2012]
- 2.3 s-1 for melibiose (enzyme assay at 37°C in 50 mM Tris/HCl (pH 7.0)); Cellulomonas gilvus [Hidaka 2006]
- 2.6 s-1 for cellobiose (mutant N156D/N163D/T508I/E649G/N667A, pH 6.6, 37°C); Cellulomonas uda [De Groeve 2010]
- 2.61 s-1 for cellobiose (pH 6.6, 37°C, recombinant mutant T508A/N667T); Cellulomonas uda [De Groeve 2009]
- 2.8 s-1 for 1,5-anhydro-D-glucitol (pH 6.0, 37°C); Ruminococcus albus [Hamura 2012]
- 2.83 s-1 for D-mannose (pH 6.0, 37°C); Ruminococcus albus [Hamura 2012]
- 2.83 s-1 for D-mannose (wild type enzyme, at pH 6.0 and 37°C); Ruminococcus albus [Hamura 2013]
- 2.9 s-1 for cellobiose (mutant A423S, pH 7.2, 40°C); Acetivibrio thermocellus [Ye 2012]
- 2.9 s-1 for cellobiose (mutant A781 K, pH 7.2, 40°C); Acetivibrio thermocellus [Ye 2012]
- 21.5 s-1 for 2-deoxy-D-glucose (pH 6.0, 37°C); Ruminococcus albus [Hamura 2012]
- 21.5 s-1 for 2-deoxy-D-glucose (wild type enzyme, at pH 6.0 and 37°C); Ruminococcus albus [Hamura 2013]
- 27.5 s-1 for D-glucose (pH 6.6, 30°C, native enzyme); Cellulomonas uda [Nidetzky 2004]
- 27.5 s-1 for D-glucose (pH 6.6, 30°C, recombinant His6-tagged enzyme); Cellulomonas uda [Nidetzky 2004]
- 29.1 s-1 for cellobiose; Cellulomonas uda [Nidetzky 2000]
- 29.1 s-1 for cellobiose (pH 6.6, 30°C, native enzyme); Cellulomonas uda [Nidetzky 2004]
- 29.1 s-1 for cellobiose (pH 6.6, 30°C, recombinant His6-tagged enzyme); Cellulomonas uda [Nidetzky 2004]
- 3.28 s-1 for cellobiose (pH 6.6, 37°C, recombinant mutant A397V/T508A/A512T/D557N/N667T/G681S); Cellulomonas uda [De Groeve 2009]
- 3.4 s-1 for cellobiose (wild-type, pH 7.2, 40°C); Acetivibrio thermocellus [Ye 2012]
- 3.5 s-1 for 1,5-anhydroglucitol (enzyme assay at 37°C in 50 mM Tris/HCl (pH 7.0)); Cellulomonas gilvus [Hidaka 2006]
- 30.3 s-1 for D-glucose (at pH 7.5 and 75°C); Thermosipho africanus [Wu 2017]
- 35.4 s-1 for D-glucosamine (mutant enzyme C485A, at pH 6.0 and 37°C); Ruminococcus albus [Hamura 2013]
- 4 s-1 for D-gentobiose (pH 6.0, 37°C); Ruminococcus albus [Hamura 2012]
- 4 s-1 for phenyl beta-D-glucoside (mutant N156D/N163D/T508I/E649G/N667A, pH 6.6, 37°C); Cellulomonas uda [De Groeve 2010]
- 4.4 s-1 for D-mannose; Thermotoga maritima [Rajashekhara 2002]
- 40 s-1 for D-xylose; Thermotoga maritima [Rajashekhara 2002]
- 43.2 s-1 for alpha-D-glucose 1-phosphate (pH 6.6, 30°C, native enzyme); Cellulomonas uda [Nidetzky 2004]
- 43.2 s-1 for alpha-D-glucose 1-phosphate (pH 6.6, 30°C, recombinant His6-tagged enzyme); Cellulomonas uda [Nidetzky 2004]
- 43.2 s-1 for D-glucose; Cellulomonas uda [Nidetzky 2000]
- 44.3 s-1 for D-xylose; Acetivibrio thermocellus [Kim 2002]
- 44.6 s-1 for 6-deoxy-6-fluoro-D-glucose; Cellulomonas uda [Nidetzky 2000]
- 5.1 s-1 for ethyl beta-D-glucoside (mutant T508I/E649C/N667A, pH 6.6, 37°C); Cellulomonas uda [De Groeve 2010]
- 5.2 s-1 for D-glucosamine; Thermotoga maritima [Rajashekhara 2002]
- 5.27 s-1 for D-mannose (mutant enzyme Y648V, at pH 6.0 and 37°C); Ruminococcus albus [Hamura 2013]
- 5.3 s-1 for D-glucose (mutant N156D/N163D/T508I/E649G/N667A, pH 6.6, 37°C); Cellulomonas uda [De Groeve 2010]
- 5.4 s-1 for cellobiose; Thermotoga maritima [Rajashekhara 2002]
- 5.6 s-1 for D-glucoseamine; Cellulomonas uda [Nidetzky 2000]
- 55.3 s-1 for 6-deoxy-D-glucose; Cellulomonas uda [Nidetzky 2000]
- 58.3 s-1 for D-mannose (mutant enzyme Y648F, at pH 6.0 and 37°C); Ruminococcus albus [Hamura 2013]
- 59.5 s-1 for 6-deoxy-D-glucose; Acetivibrio thermocellus [Kim 2002]
- 6 s-1 for methyl alpha-D-glucoside (mutant N156D/N163D/T508I/E649G/N667A, pH 6.6, 37°C); Cellulomonas uda [De Groeve 2010]
- 6.3 s-1 for D-glucose (mutant T508I/E649C/N667A, pH 6.6, 37°C); Cellulomonas uda [De Groeve 2010]
- 6.54 s-1 for N-acetyl-D-glucosamine (mutant enzyme Y648V, at pH 6.0 and 37°C); Ruminococcus albus [Hamura 2013]
- 6.6 s-1 for D-mannose; Cellulomonas uda [Nidetzky 2000]
- 6.8 s-1 for methyl beta-D-glucoside (mutant T508I/E649C/N667A, pH 6.6, 37°C); Cellulomonas uda [De Groeve 2010]
- 64.2 s-1 for alpha-D-glucose 1-phosphate (mutant enzyme Y648F, at pH 6.0 and 37°C); Ruminococcus albus [Hamura 2013]
- 7.2 s-1 for gentiobiose (enzyme assay at 37°C in 50 mM Tris/HCl (pH 7.0)); Cellulomonas gilvus [Hidaka 2006]
- 7.61 s-1 for alpha-D-glucose 1-phosphate (at pH 7.5 and 75°C); Thermosipho africanus [Wu 2017]
- 7.7 s-1 for D-glucosamine; Acetivibrio thermocellus [Kim 2002]
- 7.83 s-1 for 2-deoxy-D-glucose (mutant enzyme Y648V, at pH 6.0 and 37°C); Ruminococcus albus [Hamura 2013]
- 7.9 s-1 for methyl beta-D-glucoside (mutant N156D/N163D/T508I/E649G/N667A, pH 6.6, 37°C); Cellulomonas uda [De Groeve 2010]
- 73.9 s-1 for cellobiose (mutant enzyme Y648F, at pH 6.0 and 37°C); Ruminococcus albus [Hamura 2013]
- 79.1 s-1 for cellobiose (wild type enzyme, at pH 6.0 and 37°C); Ruminococcus albus [Hamura 2013]
- 8 s-1 for 2-deoxy-2-fluoro-D-glucose; Cellulomonas uda [Nidetzky 2000]
- 8 s-1 for D-glucose; Thermotoga maritima [Rajashekhara 2002]
- 8.7 s-1 for D-xylose; Cellulomonas uda [Nidetzky 2000]
- 8.7 s-1 for ethyl beta-D-glucoside (mutant N156D/N163D/T508I/E649G/N667A, pH 6.6, 37°C); Cellulomonas uda [De Groeve 2010]
- 88.9 s-1 for cellobiose (mutant enzyme C485A, at pH 6.0 and 37°C); Ruminococcus albus [Hamura 2013]
- 9 s-1 for butyl beta-D-glucoside (mutant N156D/N163D/T508I/E649G/N667A, pH 6.6, 37°C); Cellulomonas uda [De Groeve 2010]
- 9.3 s-1 for D-mannose; Acetivibrio thermocellus [Kim 2002]
- 9.56 s-1 for D-glucosamine (pH 6.0, 37°C); Ruminococcus albus [Hamura 2012]
- 9.56 s-1 for D-glucosamine (wild type enzyme, at pH 6.0 and 37°C); Ruminococcus albus [Hamura 2013]
- 92.3 s-1 for alpha-D-glucose 1-phosphate (wild type enzyme, at pH 6.0 and 37°C); Ruminococcus albus [Hamura 2013]
- 92.3 s-1 for D-glucose (pH 6.0, 37°C); Ruminococcus albus [Hamura 2012]
- 96.5 s-1 for alpha-D-glucose 1-phosphate (mutant enzyme C485A, at pH 6.0 and 37°C); Ruminococcus albus [Hamura 2013]

kcat/KM:
- 0.00048 mM-1 s-1 for lactose (pH 6.6, 37°C, recombinant wild-type enzyme); Cellulomonas uda [De Groeve 2009]
- 0.0015 mM-1 s-1 for lactose (pH 6.6, 37°C, recombinant mutant T508I/N667A); Cellulomonas uda [De Groeve 2009]
- 0.0021 mM-1 s-1 for lactose (pH 6.6, 37°C, recombinant mutant T508A/N667T); Cellulomonas uda [De Groeve 2009]
- 0.0034 mM-1 s-1 for lactose (pH 6.6, 37°C, recombinant mutant A397V/T508A/A512T/D557N/N667T/G681S); Cellulomonas uda [De Groeve 2009]
- 0.006 mM-1 s-1 for methyl alpha-D-glucoside (mutant N156D/N163D/T508I/E649G/N667A, pH 6.6, 37°C); Cellulomonas uda [De Groeve 2010]
- 0.0198 mM-1 s-1 for 2-deoxy-D-glucose (mutant enzyme C485A, at pH 6.0 and 37°C); Ruminococcus albus [Hamura 2013]
- 0.0263 mM-1 s-1 for D-mannose (mutant enzyme Y648V, at pH 6.0 and 37°C); Ruminococcus albus [Hamura 2013]
- 0.031 mM-1 s-1 for D-glucose (mutant N156D/N163D/T508I/E649G/N667A, pH 6.6, 37°C); Cellulomonas uda [De Groeve 2010]
- 0.033 mM-1 s-1 for ethyl beta-D-glucoside (mutant T508I/E649C/N667A, pH 6.6, 37°C); Cellulomonas uda [De Groeve 2010]
- 0.0376 mM-1 s-1 for N-acetyl-D-glucosamine (mutant enzyme Y648V, at pH 6.0 and 37°C); Ruminococcus albus [Hamura 2013]
- 0.0477 mM-1 s-1 for 2-deoxy-D-glucose (mutant enzyme Y648V, at pH 6.0 and 37°C); Ruminococcus albus [Hamura 2013]
- 0.05 mM-1 s-1 for D-xylose (at pH 7.5 and 75°C); Thermosipho africanus [Wu 2017]
- 0.0532 mM-1 s-1 for D-mannose (mutant enzyme C485A, at pH 6.0 and 37°C); Ruminococcus albus [Hamura 2013]
- 0.063 mM-1 s-1 for ethyl beta-D-glucoside (mutant N156D/N163D/T508I/E649G/N667A, pH 6.6, 37°C); Cellulomonas uda [De Groeve 2010]
- 0.0681 mM-1 s-1 for cellobiose (mutant enzyme Y648V, at pH 6.0 and 37°C); Ruminococcus albus [Hamura 2013]
- 0.0829 mM-1 s-1 for alpha-D-glucose 1-phosphate (mutant enzyme Y648V, at pH 6.0 and 37°C); Ruminococcus albus [Hamura 2013]
- 0.099 mM-1 s-1 for methyl beta-D-glucoside (mutant N156D/N163D/T508I/E649G/N667A, pH 6.6, 37°C); Cellulomonas uda [De Groeve 2010]
- 0.103 mM-1 s-1 for cellobiose (mutant R48R/Q130H/K131Y/K142R/S411G/A423S/V526A/A781K, pH 7.2, 40°C); Acetivibrio thermocellus [Ye 2012]
- 0.112 mM-1 s-1 for D-mannose (wild type enzyme, at pH 6.0 and 37°C); Ruminococcus albus [Hamura 2013]
- 0.12 mM-1 s-1 for D-mannose (pH 6.0, 37°C); Ruminococcus albus [Hamura 2012]
- 0.12 mM-1 s-1 for methyl beta-D-glucoside (mutant T508I/E649C/N667A, pH 6.6, 37°C); Cellulomonas uda [De Groeve 2010]
- 0.129 mM-1 s-1 for phenyl beta-D-glucoside (mutant N156D/N163D/T508I/E649G/N667A, pH 6.6, 37°C); Cellulomonas uda [De Groeve 2010]
- 0.134 mM-1 s-1 for cellobiose (mutant Q130H/K131Y/S411G/A423S/A781K, pH 7.2, 40°C); Acetivibrio thermocellus [Ye 2012]
- 0.189 mM-1 s-1 for cellobiose (mutant S411G, pH 7.2, 40°C); Acetivibrio thermocellus [Ye 2012]
- 0.2 mM-1 s-1 for cellobiose (wild-type, pH 7.2, 40°C); Acetivibrio thermocellus [Ye 2012]
- 0.217 mM-1 s-1 for D-glucose (mutant T508I/E649C/N667A, pH 6.6, 37°C); Cellulomonas uda [De Groeve 2010]
- 0.24 mM-1 s-1 for cellobiose (mutant N156D/N163D/T508I/E649G/N667A, pH 6.6, 37°C); Cellulomonas uda [De Groeve 2010]
- 0.263 mM-1 s-1 for cellobiose (mutant A781 K, pH 7.2, 40°C); Acetivibrio thermocellus [Ye 2012]
- 0.266 mM-1 s-1 for butyl beta-D-glucoside (mutant N156D/N163D/T508I/E649G/N667A, pH 6.6, 37°C); Cellulomonas uda [De Groeve 2010]
- 0.287 mM-1 s-1 for cellobiose (mutant A423S, pH 7.2, 40°C); Acetivibrio thermocellus [Ye 2012]
- 0.29 mM-1 s-1 for 1,5-anhydro-D-glucitol (pH 6.0, 37°C); Ruminococcus albus [Hamura 2012]
- 0.357 mM-1 s-1 for 2-deoxy-D-glucose (wild type enzyme, at pH 6.0 and 37°C); Ruminococcus albus [Hamura 2013]
- 0.36 mM-1 s-1 for 2-deoxy-D-glucose (pH 6.0, 37°C); Ruminococcus albus [Hamura 2012]
- 0.37 mM-1 s-1 for D-gentobiose (pH 6.0, 37°C); Ruminococcus albus [Hamura 2012]
- 0.61 mM-1 s-1 for D-glucosamine (mutant enzyme C485A, at pH 6.0 and 37°C); Ruminococcus albus [Hamura 2013]
- 0.65 mM-1 s-1 for D-xylose (pH 6.0, 37°C); Ruminococcus albus [Hamura 2012]
- 0.719 mM-1 s-1 for D-glucosamine (wild type enzyme, at pH 6.0 and 37°C); Ruminococcus albus [Hamura 2013]
- 0.72 mM-1 s-1 for D-glucosamine (pH 6.0, 37°C); Ruminococcus albus [Hamura 2012]
- 0.9 mM-1 s-1 for cellobiose (pH 6.6, 37°C, recombinant mutant T508A/N667T); Cellulomonas uda [De Groeve 2009]
- 0.931 mM-1 s-1 for D-mannose (mutant enzyme Y648F, at pH 6.0 and 37°C); Ruminococcus albus [Hamura 2013]
- 0.99 mM-1 s-1 for cellobiose (pH 6.6, 37°C, recombinant mutant A397V/T508A/A512T/D557N/N667T/G681S); Cellulomonas uda [De Groeve 2009]
- 1.21 mM-1 s-1 for cellobiose (pH 6.6, 37°C, recombinant mutant T508I/N667A); Cellulomonas uda [De Groeve 2009]
- 1.43 mM-1 s-1 for 2-deoxy-D-glucose (mutant enzyme Y648F, at pH 6.0 and 37°C); Ruminococcus albus [Hamura 2013]
- 1.92 mM-1 s-1 for cellobiose (at pH 7.5 and 75°C); Thermosipho africanus [Wu 2017]
- 12.7 mM-1 s-1 for 6-deoxy-D-glucose (pH 6.0, 37°C); Ruminococcus albus [Hamura 2012]
- 2.09 mM-1 s-1 for alpha-D-glucose 1-phosphate (mutant enzyme Y648F, at pH 6.0 and 37°C); Ruminococcus albus [Hamura 2013]
- 2.12 mM-1 s-1 for D-glucose (at pH 7.5 and 75°C); Thermosipho africanus [Wu 2017]
- 2.36 mM-1 s-1 for cellobiose (mutant enzyme Y648F, at pH 6.0 and 37°C); Ruminococcus albus [Hamura 2013]
- 2.98 mM-1 s-1 for cellotriose (at pH 7.5 and 75°C); Thermosipho africanus [Wu 2017]
- 4.56 mM-1 s-1 for cellobiose (pH 6.6, 37°C, recombinant wild-type enzyme); Cellulomonas uda [De Groeve 2009]
- 4.85 mM-1 s-1 for alpha-D-glucose 1-phosphate (at pH 7.5 and 75°C); Thermosipho africanus [Wu 2017]
- 47.1 mM-1 s-1 for cellobiose (wild type enzyme, at pH 6.0 and 37°C); Ruminococcus albus [Hamura 2013]
- 5.35 mM-1 s-1 for cellobiose (mutant enzyme C485A, at pH 6.0 and 37°C); Ruminococcus albus [Hamura 2013]
- 5.67 mM-1 s-1 for cellopentaose (at pH 7.5 and 75°C); Thermosipho africanus [Wu 2017]
- 63.2 mM-1 s-1 for alpha-D-glucose 1-phosphate (wild type enzyme, at pH 6.0 and 37°C); Ruminococcus albus [Hamura 2013]
- 63.2 mM-1 s-1 for D-glucose (pH 6.0, 37°C); Ruminococcus albus [Hamura 2012]
- 7.91 mM-1 s-1 for cellotetraose (at pH 7.5 and 75°C); Thermosipho africanus [Wu 2017]
- 8.55 mM-1 s-1 for alpha-D-glucose 1-phosphate (mutant enzyme C485A, at pH 6.0 and 37°C); Ruminococcus albus [Hamura 2013]

Specific activity:
- the activity on D-glucal is approximately 500times less than that on alpha-D-glucose 1-phosphate at 10 mM of each donor with 10 mM D-glucose by comparing the initial rate of the production; Cellulomonas gilvus [Kitaoka 2006]
- the cellobiose phosphorylase activites in the concentrated cell extract is 84 IU/ml.; Acetivibrio thermocellus [Zhang 2006]
- 0.033 µmol/min/mg (purifed recombinant wild-type enzyme, substrate lactose); Cellulomonas uda [De Groeve 2009]
- 0.1 µmol/min/mg (purifed recombinant mutant A397V/T508A/A512T/D557N/N667T/G681S, substrate lactose); Cellulomonas uda [De Groeve 2009]
- 0.16 µmol/min/mg (with D-maltose as substrate, at pH 7.5 and 75°C); Thermosipho africanus [Wu 2017]
- 0.171 µmol/min/mg (purifed recombinant mutant T508I/N667A, substrate lactose); Cellulomonas uda [De Groeve 2009]
- 0.22 µmol/min/mg (with D-arabinose as substrate, at pH 7.5 and 75°C); Thermosipho africanus [Wu 2017]
- 0.22 µmol/min/mg (with D-fructose as substrate, at pH 7.5 and 75°C); Thermosipho africanus [Wu 2017]
- 0.22 µmol/min/mg (with N-acetyl-D-glucosamine as substrate, at pH 7.5 and 75°C); Thermosipho africanus [Wu 2017]
- 0.249 µmol/min/mg (purifed recombinant mutant T508A/N667T, substrate lactose); Cellulomonas uda [De Groeve 2009]
- 0.27 µmol/min/mg (with D-galactose as substrate, at pH 7.5 and 75°C); Thermosipho africanus [Wu 2017]
- 0.35 µmol/min/mg (with D-xylose as substrate, at pH 7.5 and 75°C); Thermosipho africanus [Wu 2017]
- 0.38 µmol/min/mg (with D-mannose as substrate, at pH 7.5 and 75°C); Thermosipho africanus [Wu 2017]
- 0.85 µmol/min/mg (with 2-deoxy-D-glucose as substrate, at pH 7.5 and 75°C); Thermosipho africanus [Wu 2017]
- 1.08 µmol/min/mg (with D-glucosamine as substrate, at pH 7.5 and 75°C); Thermosipho africanus [Wu 2017]
- 1.35 µmol/min/mg (purifed recombinant mutant A397V/T508A/A512T/D557N/N667T/G681S, substrate cellobiose); Cellulomonas uda [De Groeve 2009]
- 1.71 µmol/min/mg (purifed recombinant mutant T508I/N667A, substrate cellobiose); Cellulomonas uda [De Groeve 2009]
- 1.86 µmol/min/mg (with D-glucose as substrate, at pH 7.5 and 75°C); Thermosipho africanus [Wu 2017]
- 11.8 µmol/min/mg; Thermotoga neapolitana [Yernool 2000]
- 14.4 µmol/min/mg (pH 6.6, 30°C); Cellulomonas uda [Wildberger 2012]
- 2.61 µmol/min/mg (purifed recombinant mutant T508A/N667T, substrate cellobiose); Cellulomonas uda [De Groeve 2009]
- 2.66 µmol/min/mg (purified enzyme); Thermotoga maritima [Rajashekhara 2002]
- 20 µmol/min/mg (purified enzyme); Acetivibrio thermocellus [Tanaka 1995]
- 27.4 µmol/min/mg (purified enzyme); Cellulomonas gilvus [Sasaki 1983, Sasaki 1988]
- 33.3 µmol/min/mg (purified enzyme); Acetivibrio thermocellus [Alexander 1968]
- 4.7 µmol/min/mg (purified enzyme); Thermoclostridium stercorarium [Reichenbecher 1997]
- 40.8 µmol/min/mg (purified enzyme); Cellulomonas gilvus [Kitaoka 1992b]
- 49.98 µmol/min/mg (with gentiobiose as substrate, at pH 7.5 and 75°C); Thermosipho africanus [Wu 2017]
- 58.61 µmol/min/mg (with cellobiose as substrate, at pH 7.5 and 75°C); Thermosipho africanus [Wu 2017]
- 7.78 µmol/min/mg (purifed recombinant wild-type enzyme, substrate cellobiose); Cellulomonas uda [De Groeve 2009]

References:
[Reichenbecher 1997] Reichenbecher, M.; Lottspeich, F.; Bronnenmeier, K. Purification and properties of a cellobiose phosphorylase (CepA) and a cellodextrin phosphorylase (CepB) from the cellulolytic thermophile Clostridium stercorarium (1997), Eur. J. Biochem., 247, 262-267.
[Mieyal 1972] Mieyal, J.J.; Abeles, R.H. Disaccharide phosphorylases (1972), The Enzymes, 3rd Ed. (Boyer, P. D. , ed. ), 7, 515-532.
[Alexander 1968] Alexander, J.K. Purification and specificity of cellobiose phosphorylase from Clostridium thermocellum (1968), J. Biol. Chem., 243, 2899-2904.
[Sasaki 1983] Sasaki, T.; Tanaka, T.; Nakagawa, S.; Kainuma, K. Purification and properties of Cellvibrio gilvus cellobiose phosphorylase (1983), Biochem. J., 209, 803-807.
[Sasaki 1988] Sasaki, T. Cellobiose phosphorylase from Cellovibrio gilvus (1988), Methods Enzymol., 160, 468-472.
[Kitaoka 1992a] Kitaoka, M.; Sasaki, T.; Taniguchi, H. Synthetic reaction of Cellvibrio gilvus cellobiose phosphorylase (1992), J. Biochem., 112, 40-44.
[Kitaoka 1992b] Kitaoka, M.; Sasaki, T.; Taniguchi, H. Phosphorolytic reaction of Cellvibrio gilvus cellobiose phosphorylase (1992), Biosci. Biotechnol. Biochem., 56, 652-655.
[Tanaka 1995] Tanaka, K.; Kawaguchi, T.; Imada, Y.; Ooi, T.; Arai, M. Purification and properties of cellobiose phosphorylase from Clostridium thermocellum (1995), J. Ferment. Bioeng., 79, 212-216.
[Nidetzky 2000] Nidetzky, B.; Eis, C.; Albert, M. Role of non-covalent enzyme-substrate interactions in the reaction catalysed by cellobiose phosphorylase from Cellulomonas uda (2000), Biochem. J., 351, 649-659.
[Yernool 2000] Yernool, D.A.; McCarthy, J.K.; Eveleigh, D.E.; Bok, J.D. Cloning and characterization of the glucooligosaccharide catabolic pathway beta-glucan glucohydrolase and cellobiose phosphorylase in the marine hyperthermophile Thermotoga neapolitana (2000), J. Bacteriol., 182, 5172-5179.
[Rajashekhara 2002] Rajashekhara, E.; Kitaoka, M.; Kim, Y.K.; Hayashi, K. Characterization of a cellobiose phosphorylase from a hyperthermophilic eubacterium, Thermotoga maritima MSB8 (2002), Biosci. Biotechnol. Biochem., 66, 2578-2586.
[Kim 2002] Kim, Y.K.; Kitaoka, M.; Krishnareddy, M.; Mori, Y.; Hayashi, K. Kinetic studies of a recombinant cellobiose phosphorylase (CBP) of the Clostridium thermocellum YM4 strain expressed in Escherichia coli (2002), J. Biochem., 132, 197-203.
[Nidetzky 2004] Nidetzky, B.; Griessler, R.; Schwarz, A.; Splechtna, B. Cellobiose phosphorylase from Cellulomonas uda: gene cloning and expression in Escherichia coli, and application of the recombinant enzyme in a 'glycosynthase-type' reaction (2004), J. Mol. Catal. B, 29, 241-248.
[Zhang 2006] Zhang, Y.H.; Lynd, L.R. Biosynthesis of radiolabeled cellodextrins by the Clostridium thermocellum cellobiose and cellodextrin phosphorylases for measurement of intracellular sugars (2006), Appl. Microbiol. Biotechnol., 70, 123-129.
[Hidaka 2006] Hidaka, M.; Kitaoka, M.; Hayashi, K.; Wakagi, T.; Shoun, H.; Fushinobu, S. Structural dissection of the reaction mechanism of cellobiose phosphorylase (2006), Biochem. J., 398, 37-43.
[Kitaoka 2006] Kitaoka, M.; Nomura, S.; Yoshida, M.; Hayashi, K. Reaction on D-glucal by an inverting phosphorylase to synthesize derivatives of 2-deoxy-beta-D-arabino-hexopyranosyl-(1-->4)-D-glucose (2II-deoxycellobiose) (2006), Carbohydr. Res., 341, 545-549.
[Fushinobu 2008] Fushinobu, S.; Mertz, B.; Hill, A.D.; Hidaka, M.; Kitaoka, M.; Reilly, P.J. Computational analyses of the conformational itinerary along the reaction pathway of GH94 cellobiose phosphorylase (2008), Carbohydr. Res., 343, 1023-1033.
[De Groeve 2009] De Groeve, M.; De Baere, M.; Hoflack, L.; Desmet, T.; Vandamme, E.; Soetaert, W. Creating lactose phosphorylase enzymes by directed evolution of cellobiose phosphorylase (2009), Protein Eng., 22, 393-399.
[Hamura 2012] Hamura, K.; Saburi, W.; Abe, S.; Morimoto, N.; Taguchi, H.; Mori, H.; Matsui, H. Enzymatic characteristics of cellobiose phosphorylase from Ruminococcus albus NE1 and kinetic mechanism of unusual substrate inhibition in reverse phosphorolysis (2012), Biosci. Biotechnol. Biochem., 76, 812-818.
[De Groeve 2010] De Groeve, M.R.; Remmery, L.; Van Hoorebeke, A.; Stout, J.; Desmet, T.; Savvides, S.N.; Soetaert, W. Construction of cellobiose phosphorylase variants with broadened acceptor specificity towards anomerically substituted glucosides (2010), Biotechnol. Bioeng., 107, 413-420.
[Wildberger 2012] Wildberger, P.; Brecker, L.; Nidetzky, B. Examining the role of phosphate in glycosyl transfer reactions of Cellulomonas uda cellobiose phosphorylase using D-glucal as donor substrate (2012), Carbohydr. Res., 356, 224-232.
[Ye 2012] Ye, X.; Zhang, C.; Zhang, Y.H. Engineering a large protein by combined rational and random approaches: stabilizing the Clostridium thermocellum cellobiose phosphorylase (2012), Mol. Biosyst., 8, 1815-1823.
[Chomvong 2014] Chomvong, K.; Kordic, V.; Li, X.; Bauer, S.; Gillespie, A.E.; Ha, S.J.; Oh, E.J.; Galazka, J.M.; Jin, Y.S.; Cate, J.H. Overcoming inefficient cellobiose fermentation by cellobiose phosphorylase in the presence of xylose (2014), Biotechnol. Biofuels, 7, 85.
[Hamura 2013] Hamura, K.; Saburi, W.; Matsui, H.; Mori, H. Modulation of acceptor specificity of Ruminococcus albus cellobiose phosphorylase through site-directed mutagenesis (2013), Carbohydr. Res., 379, 21-25.
[Ha 2013] Ha, S.; Galazka, J.; Joong Oh, E.; Kordic, V.; Kim, H.; Jin, Y.; Cate, J. Energetic benefits and rapid cellobiose fermentation by Saccharomyces cerevisiae expressing cellobiose phosphorylase and mutant cellodextrin transporters (2013), Metab. Eng., 15, 134-143.
[Wu 2017] Wu, Y.; Mao, G.; Fan, H.; Song, A.; Zhang, Y.P.; Chen, H. Biochemical properties of GH94 cellodextrin phosphorylase THA_1941 from a thermophilic eubacterium Thermosipho africanus TCF52B with cellobiose phosphorylase activity (2017), Sci. Rep., 7, 4849 .